Beta-1,4-galactosyltransferase 1 (B4GALT1, UniProt P15291)

Organism: Homo sapiens
EC: 2.4.1.-; 2.4.1.22; 2.4.1.90; 2.4.1.38; 2.4.1.-

Function
The Golgi complex form catalyzes the production of lactose in the lactating mammary gland and could also be responsible for the synthesis of complex-type N-linked oligosaccharides in many glycoproteins as well as the carbohydrate moieties of glycolipids. The cell surface form functions as a recognition molecule during a variety of cell to cell and cell to matrix interactions, as those occurring during development and egg fertilization, by binding to specific oligosaccharide ligands on opposing cells or in the extracellular matrix.

Reactions catalysed
Uridine diphosphategalactose + D-Glucose => Uridine 5'-diphosphate + α-Lactose